Possible Homo sapiens genes, matched automatically to the figure's text: MT-CO1, RUNX2, COL10A1

Caption: Arachidonic acid is liberated from the cell membrane phospholipids by cytoplasmic phospholipase A2 (PLA2). Free arachidonic acid can be metabolized through cyclooxygenase (COX) and the lipoxygenase (LOX) pathways. In the COX pathway, arachidonic acid is enzymatically converted to biological mediators called prostanoids, including prostaglandins (PGs) by specific prostaglandin synthases through several intermediary steps. COX-1 is the constitutive cyclooxygenase and maintains basal levels of prostaglandins, whereas COX-2 is inducible and produces prostaglandins under inflammatory conditions. In the 5-LOX pathway, arachidonic acid is converted into biologically active metabolites, such as leukotrienes (LTB4), which also trigger inflammatory response. Prostaglandin-mediated activation of p38 leads to the stabilization of COX-2 mRNA, which further enhances the prostaglandin production and inflammation through COX-2 pathway. Activated p38-MAPK phosphorylates and activates Runx-2 transcription factor, which triggers the expression of COL10A1 gene. Leukotrienes (LTB4) derived from 5-LOX pathway also activate p38-MAPK as well as ERK1/2 by phosphorylation. Phospho-ERK1/2 can also lead to the activation of Runx-2. Besides activating Runx-2, phospho-ERK1/2 is also known to inactivate and alleviate the inhibitory action of FOXO3a, thus further increasing the COL10A1 gene expression. Naproxen, by inhibiting both the COX-1 and COX-2, causes diversion of arachidonic acid to 5-LOX-pathway-mediated leukotriene production. These leukotrienes (LTB4) in turn upregulate COL10A1 gene expression.
Paper: Naproxen Induces Type X Collagen Expression in Human Bone-Marrow-Derived Mesenchymal Stem Cells Through the Upregulation of 5-Lipoxygenase. Abdulrahman M. Alaseem, et al. Tissue Eng Part A. 2015 Jan 1;21(1-2):234-245. PMC4292866, FIG. 11.
Pathway figure: Naproxen Induces Type X Collagen Expression in Human Bone-Marrow-Derived Mesenchymal Stem Cells Through the Upregulation of 5-Lipoxygenase
